Organism: Homo sapiens
Source: UniProt location, location

Members (4):
1. ACTL9, CCIN, CYLC1, CYLC2

Category: Perinuclear theca